XMP biosynthesis via salvage pathway in Aliivibrio fischeri (strain ATCC 700601 / ES114) (Vibrio fischeri)

Class: Purine metabolism

Sub-pathway: XMP from xanthine
Step 1 of 1: Xanthine-guanine phosphoribosyltransferase, gene gpt (VF_0738), UniProt Q5E6W3, EC 2.4.2.-, 2.4.2.22
  guanine + 5-phospho-alpha-D-ribose 1-diphosphate => GMP + diphosphate [RHEA:25424]
  xanthine + 5-phospho-alpha-D-ribose 1-diphosphate => XMP + diphosphate [RHEA:10800]
  hypoxanthine + 5-phospho-alpha-D-ribose 1-diphosphate => IMP + diphosphate [RHEA:17973]
  Cofactors: Mg(2+)
  Location: Cell inner membrane; Peripheral membrane protein
  Function: Purine salvage pathway enzyme that catalyzes the transfer of the ribosyl-5-phosphate group from 5-phospho-alpha-D-ribose 1-diphosphate (PRPP) to the N9 position of the 6-oxopurines guanine and xanthine to form the corresponding ribonucleotides GMP (guanosine 5'-monophosphate) and XMP (xanthosine 5'-monophosphate), with the release of PPi. To a lesser extent, also acts on hypoxanthine.
  Evidence for the pathway: by sequence model
